RHEA:86591: (5Z)-tetradecenoyl-CoA + O2 = (2E,5Z)-tetradecadienoyl-CoA + H2O2

Left side:
- (5Z)-tetradecenoyl-CoA [(5Z)-tetradecenoyl-CoA(4−)]: CHEBI:84650; formula C35H56N7O17P3S, charge -4; SMILES CCCCCCCC/C=C\CCCC(=O)SCCNC(=O)CCNC(=O)[C@H](O)C(C)(C)COP(=O)([O-])OP(=O)([O-])OC[C@H]1O[C@@H](n2cnc3c(N)ncnc32)[C@H](O)[C@@H]1OP(=O)([O-])[O-]
- O2 [dioxygen]: CHEBI:15379; formula O2, charge 0; SMILES O=O
Right side:
- (2E,5Z)-tetradecadienoyl-CoA [(2E,5Z)-tetradecadienoyl-CoA(4−)]: CHEBI:87701; formula C35H54N7O17P3S, charge -4; SMILES CCCCCCCC/C=C\C/C=C/C(=O)SCCNC(=O)CCNC(=O)[C@H](O)C(C)(C)COP(=O)([O-])OP(=O)([O-])OC[C@H]1O[C@@H](n2cnc3c(N)ncnc32)[C@H](O)[C@@H]1OP(=O)([O-])[O-]
- H2O2 [hydrogen peroxide]: CHEBI:16240; formula H2O2, charge 0; SMILES OO
Reaction SMILES (left to right): CCCCCCCC/C=C\CCCC(=O)SCCNC(=O)CCNC(=O)[C@H](O)C(C)(C)COP(=O)([O-])OP(=O)([O-])OC[C@H]1O[C@@H](N2C=NC3=C2N=CN=C3N)[C@H](O)[C@@H]1OP(=O)([O-])[O-].O=O>>CCCCCCCC/C=C\C/C=C/C(=O)SCCNC(=O)CCNC(=O)[C@H](O)C(C)(C)COP(=O)([O-])OP(=O)([O-])OC[C@H]1O[C@@H](N2C=NC3=C2N=CN=C3N)[C@H](O)[C@@H]1OP(=O)([O-])[O-].[H]OO[H]
Status: preliminary, chemically balanced.
Comment: Inferred from experimental evidence in parent RHEA:78851.
Specific form of: a long-chain 2,3-saturated fatty acyl-CoA + O2 = a long-chain (2E)-enoyl-CoA + H2O2 (RHEA:78851)

Enzymes curated in Swiss-Prot (7 proteins, 7 organisms):
- Bos taurus (Bovine): ACOX1, Peroxisomal acyl-coenzyme A oxidase 1 (Q3SZP5; physiological direction left-to-right; by similarity)
- Cavia porcellus (Guinea pig): ACOX1, Peroxisomal acyl-coenzyme A oxidase 1 (Q9Z1N0; physiological direction left-to-right; by similarity)
- Homo sapiens (Human): ACOX1, Peroxisomal acyl-coenzyme A oxidase 1 (Q15067; physiological direction left-to-right; curator inference; PMID:17458872, PMID:17603022)
- Mus musculus (Mouse): Acox1, Peroxisomal acyl-coenzyme A oxidase 1 (Q9R0H0; physiological direction left-to-right; by similarity)
- Phascolarctos cinereus (Koala): ACOX1, Peroxisomal acyl-coenzyme A oxidase 1 (Q8HYL8; physiological direction left-to-right; by similarity)
- Pongo abelii (Sumatran orangutan) (Pongo pygmaeus abelii): ACOX1, Peroxisomal acyl-coenzyme A oxidase 1 (Q5RC19; physiological direction left-to-right; by similarity)
- Rattus norvegicus (Rat): Acox1, Peroxisomal acyl-coenzyme A oxidase 1 (P07872; physiological direction left-to-right; by similarity)

Literature: PMID:35951481
